A logical model

- jak1 [cytosol]: symbol S_82; initial 0; levels 0-1. Janus kinase 1
- gab1_mem_p [cytosol]: symbol S_83; initial 0; levels 0-1. Y-phosphorylated Gab1 (membrane- bound) [1]. GRB2-associated binding protein 1 UniProt
- tdum_socs3_shp2 [cytosol]: symbol S_84; initial 0; levels 0-1. Timescale dummy species [1].
- junb [cytosol]: symbol S_86; initial 0; levels 0-1. jun B proto-oncogene UniProt ID: P17275

Logical rules
- il6rc_p [cytosol]: level 1 if S_35 = 1 and S_82 = 1 and not (S_54 = 1 or S_42 = 1); otherwise 0
   inputs: shp2 [cytosol] (inhibits), jak1 [cytosol] (activates), il6rc [cytosol] (activates), shp2_a [cytosol] (inhibits)
   IL6rc and jak1 are both required to activate il6rc_p. Shp2 and shp2_a are both inhibitors of il6rc_p and are both dominant over the activators [1].
- a2m_gfbg [cytosol]: level 1 if S_13 = 1 and not (S_67 = 1); otherwise 0
   inputs: nfkb [extracellular] (inhibits), stat3_ta [cytosol] (activates)
   Stat3_ta activates a2m_gfbg, while nfkb deactivates s2m_gfbg and is dominant over Stat3_ta [1].
- mek6 [cytosol]: level 1 if S_1 = 1; otherwise 0
   inputs: il6rc_p [cytosol] (activates)
   IL-6rc_p activated mek6 [1].
- camk24 [cytosol]: level 1 if S_50 = 1; otherwise 0
   inputs: cam_ca [cytosol] (activates)
   Cam_ca activates camk24 [1].
- cebpd [cytosol]: level 1 if S_13 = 1; otherwise 0
   inputs: stat3_ta [cytosol] (activates)
   Stat3_ta activates cebpd [1].
- vav [cytosol]: level 1 if S_60 = 1 and not (S_34 = 1); otherwise 0
   inputs: dum_il6rc_p_or_grb2_vav [cytosol] (activates), socs1 [cytosol] (inhibits)
   Dum_il6rc_p_or_grb2_vav is activated by vav and inhibited by SOCS1 [1].
- pkcd [cytosol]: level 1 if S_26 = 1; otherwise 0
   inputs: mek4 [cytosol] (activates)
   MEK4 activates PCKD [1].
- bad [cytosol]: level 1 if not (S_21 = 1) or not (S_21 = 1); otherwise 0
   inputs: akt [cytosol] (inhibits)
   Akt inhibits BAD [1].
- cebpb [cytosol]: level 1 if S_13 = 1 or S_81 = 1; otherwise 0
   inputs: p38 [cytosol] (activates), stat3_ta [cytosol] (activates)
   P38 or Stat3_ta can each independently activate cebpb [1].
- stat3_ta [cytosol]: level 1 if S_38 = 1 and S_31 = 1 and not (S_5 = 1 or S_61 = 1); otherwise 0
   inputs: stat3_py [cytosol] (activates), dum_mtorc1_or_pkcd_stat3_ta [cytosol] (activates), slim [extracellular] (inhibits), pias3 [extracellular] (inhibits)
   Stat3_ta is activated by the joint activity of dum_mtorc1_or_pkcd_stat3_ta and stat3_py. Pias3 and slim are each negative regulators of stat3_ta and are both dominant over the activators [1].
- ir [cytosol]: level 1 if not (S_34 = 1 or S_76 = 1) or not (S_34 = 1 or S_76 = 1); otherwise 0
   inputs: socs1 [cytosol] (inhibits), socs3 [cytosol] (inhibits)
   SOCS1 and SOCS3 are both negative regulators of IR [1].
- plcg [cytosol]: level 1 if S_83 = 1; otherwise 0
   inputs: gab1_mem_p [cytosol] (activates)
   Gab1_mem_p activates PLCg [1].
- pip3 [cytosol]: level 1 if S_63 = 1 and not (S_74 = 1); otherwise 0
   inputs: pi3k [cytosol] (activates), pten [extracellular] (inhibits)
   PI3K activates PIP3, while PTEN inhibits PIP3 and is dominant over PI3K [1].
- irs1_py [cytosol]: level 1 if not (S_42 = 1 or S_45 = 1 or S_54 = 1) or not (S_54 = 1 or S_45 = 1 or S_42 = 1); otherwise 0
   inputs: shp2 [cytosol] (inhibits), irs1_ps [cytosol] (inhibits), shp2_a [cytosol] (inhibits)
   IRS1_py is negatively inhibited by irs1_ps, shp2, and shp2_a. Each negative inhibitor is sufficient to deactivate irs1_py [1].
- raf1 [cytosol]: level 1 if S_47 = 1; otherwise 0
   inputs: ras [cytosol] (activates)
   Ras activates Raf1 [1].
- akt [cytosol]: level 1 if S_20 = 1 and S_17 = 1 and S_65 = 1 and not (S_85 = 1 or S_14 = 1); otherwise 0
   inputs: pdk1 [extracellular] (activates), pip3 [cytosol] (activates), mtorc2 [cytosol] (activates), ship [extracellular] (inhibits), phlpp [extracellular] (inhibits)
   PDK1, mTORC2 and PIP3 are all required to activate Akt. PHLPP and SHIP are both inhibitors of Akt and are dominant over the activators [1].
- mekk1 [cytosol]: level 1 if S_80 = 1; otherwise 0
   inputs: rac1 [cytosol] (activates)
   Rac1 activates Mekk1 [1].
- var_app [cytosol]: level 1 if S_11 = 1 or S_7 = 1; otherwise 0
   inputs: cebpb [cytosol] (activates), cebpd [cytosol] (activates)
   CEBPB or CEBPD can each independently activate var_app [1].
- gsk3 [cytosol]: level 1 if not (S_21 = 1) or not (S_21 = 1); otherwise 0
   inputs: akt [cytosol] (inhibits)
   Akt inhibits gsk3 [1].
- mek4 [cytosol]: level 1 if S_23 = 1; otherwise 0
   inputs: mekk1 [cytosol] (activates)
   Mekk1 activates mek4 [1].
- cfos [cytosol]: level 1 if S_13 = 1; otherwise 0
   inputs: stat3_ta [cytosol] (activates)
   STAT3 activates cFos [1].
- gp80s_a [cytosol]: level 1 if S_4 = 1 and not (S_69 = 1); otherwise 0
   inputs: il6 [extracellular] (activates), gp130s [cytosol] (inhibits)
   IL6 activates gp80s_a. Gp130s is a negative regulator of gp80s_a and is dominant over IL6 [1].
- tdum_shp2_il6rc_p [cytosol]: level 1 if S_54 = 1 or S_42 = 1; otherwise 0
   inputs: shp2 [cytosol] (activates), shp2_a [cytosol] (activates)
   Shp2 or shp2_a can each individually activate tdum_shp2_il6rc_p [1] .
- cmyc [cytosol]: level 1 if S_13 = 1; otherwise 0
   inputs: stat3_ta [cytosol] (activates)
   STAT3 activates cMYC [1].
- stat3_py [cytosol]: level 1 if S_1 = 1 and S_82 = 1 and not (S_44 = 1 or S_42 = 1 or S_54 = 1); otherwise 0
   inputs: shp2 [cytosol] (inhibits), jak1 [cytosol] (activates), il6rc_p [cytosol] (activates), cyt_ptpe [extracellular] (inhibits), shp2_a [cytosol] (inhibits)
   IL6rc_p and JAK1 are both required to activate stat3_py. Cyt_ptpe, SHP2, and SHP2_a are all inhibitors of stat3_py and are dominant over the activators [1].
- dum_pkcd_camk24_stat1_ta [cytosol]: level 1 if S_9 = 1 or S_6 = 1; otherwise 0
   inputs: camk24 [cytosol] (activates), pkcd [cytosol] (activates)
   Camk24 or pkcd can each independently activate dum_pkcd_camk24_stat1_ta [1].
- erk12 [cytosol]: level 1 if S_72 = 1; otherwise 0
   inputs: mek1 [cytosol] (activates)
   Mek1 activates erk12 [1].
- socs1 [cytosol]: level 1 if S_13 = 1; otherwise 0
   inputs: stat3_ta [cytosol] (activates)
   Stat3_ta activates SOCS1 [1].
- il6rc [cytosol]: level 1 if S_77 = 1 and S_73 = 1; otherwise 0
   inputs: dum_gp80_a_il6rc [cytosol] (activates), gp130m [extracellular] (activates)
   Gp130m and dum_gp80_a_il6rc are both required for activation of il6rc [1].
- tdum_socs1_vav [cytosol]: level 1 if S_34 = 1; otherwise 0
   inputs: socs1 [cytosol] (activates)
   Socs1 activates tdum_socs1_vav [1].
- grb2_sos [cytosol]: level 1 if S_1 = 1 or S_54 = 1; otherwise 0
   inputs: shp2 [cytosol] (activates), il6rc_p [cytosol] (activates)
   SHP2 and il6rc_p can each independently activate grb2_sos [1].
- dum_mtorc1_or_pkcd_stat3_ta [cytosol]: level 1 if S_68 = 1 or S_9 = 1; otherwise 0
   inputs: mtorc1 [cytosol] (activates), pkcd [cytosol] (activates)
   Mtorc1 or pkcd can each independently activate dum_mtorc1_or_pkcd_stat3_ta [1].
- casp9 [cytosol]: level 1 if not (S_21 = 1) or not (S_21 = 1); otherwise 0
   inputs: akt [cytosol] (inhibits)
   Akt is a negative regulator of CASP9 [1].
- shp2_a [cytosol]: level 1 if S_83 = 1 and S_54 = 1 and not (S_46 = 1 or S_39 = 1); otherwise 0
   inputs: sirp1a [extracellular] (inhibits), shp2 [cytosol] (activates), ros [extracellular] (inhibits), gab1_mem_p [cytosol] (activates)
   Gab1_mem_p and shp2 are both required to activate shp2_a. ROS and sirp1a are both negative regulators and are both dominant over the positive regulators [1].
- mk2 [cytosol]: level 1 if S_81 = 1; otherwise 0
   inputs: p38 [cytosol] (activates)
   Mk2 is activated by p38 [1].
- irs1_ps [cytosol]: level 1 if S_33 = 1 or S_9 = 1; otherwise 0
   inputs: erk12 [cytosol] (activates), pkcd [cytosol] (activates)
   ERK12 and pckd can each independently activate irs1_ps [1].
- ras [cytosol]: level 1 if S_37 = 1 and not (S_53 = 1); otherwise 0
   inputs: grb2_sos [cytosol] (activates), ras_gap [cytosol] (inhibits)
   Grb2_sos activates Ras, while ras_gap inhibits Ras and is dominant over grb2_sos [1].
- pro_hgf [cytosol]: level 1 if S_11 = 1 or S_7 = 1; otherwise 0
   inputs: cebpb [cytosol] (activates), cebpd [cytosol] (activates)
   CEBPB or CEBPD can each activate pro_hgf [1].
- stat1_ta [cytosol]: level 1 if S_32 = 1 and S_66 = 1 and not (S_5 = 1 or S_22 = 1); otherwise 0
   inputs: pias1 [extracellular] (inhibits), dum_pkcd_camk24_stat1_ta [cytosol] (activates), stat1_py [cytosol] (activates), slim [extracellular] (inhibits)
   Dum_pkcd_camk24_stat1_ta and stat1_py are both required for activation of stat1_ta. PIAS1 and SLIM are both inhibitors of stat1_ta both are dominant over the activators [1].
- cam_ca [cytosol]: level 1 if S_56 = 1; otherwise 0
   inputs: ca [cytosol] (activates)
   Ca activates cam_ca [1].
- dum_cebp_saa [cytosol]: level 1 if S_7 = 1 or S_11 = 1; otherwise 0
   inputs: cebpb [cytosol] (activates), cebpd [cytosol] (activates)
   Cebpb and Cepbd can each activate dum_cebp_saa [1].
- fkhr [cytosol]: level 1 if not (S_21 = 1) or not (S_21 = 1); otherwise 0
   inputs: akt [cytosol] (inhibits)
   Akt negatively regulates fkhr [1].
- ras_gap [cytosol]: level 1 if S_83 = 1 and not (S_42 = 1); otherwise 0
   inputs: gab1_mem_p [cytosol] (activates), shp2_a [cytosol] (inhibits)
   Ras_gap is activated by gab1_mem_p and deactivated by shp2_a [1].
- shp2 [cytosol]: level 1 if S_1 = 1 and S_82 = 1 and not (S_46 = 1 or S_39 = 1 or S_76 = 1); otherwise 0
   inputs: sirp1a [extracellular] (inhibits), ros [extracellular] (inhibits), jak1 [cytosol] (activates), il6rc_p [cytosol] (activates), socs3 [cytosol] (inhibits)
   IL6rc_p and jak1 are both required for activation of SHP2. SOCS3 is a negative regulator of SHP2 and is dominant over the positive regulators [1].
- saa [cytosol]: level 1 if S_51 = 1 and S_67 = 1 and S_13 = 1; otherwise 0
   inputs: nfkb [extracellular] (activates), stat3_ta [cytosol] (activates), dum_cebp_saa [cytosol] (activates)
   Nfkb, dum_cebp_saa, and stat3_ta are all required for saa activation [1].
- ca [cytosol]: level 1 if S_59 = 1; otherwise 0
   inputs: ip3 [cytosol] (activates)
   IP3 activates Ca [1].
- pro_proliferative [cytosol]: level 1 if S_79 = 1 or S_6 = 1 or S_13 = 1 or S_33 = 1 or not (S_79 = 1 or S_33 = 1 or S_6 = 1 or S_11 = 1 or S_13 = 1 or S_52 = 1); otherwise 0
   inputs: p70s6k [cytosol] (activates), erk12 [cytosol] (activates), camk24 [cytosol] (activates), cebpb [cytosol] (inhibits), stat3_ta [cytosol] (activates), fkhr [cytosol] (inhibits)
   CAMK24, ERK12, p70s6k, and stat3_ta are all positive regulators of pro_proliferative and each are individually sufficient to activate pro_proliferative. FKHR and CEBPB are both negative regulators of pro_proliferative. CEBPB is not dominant over any activators, while FKHR are dominant over all positive regulators [1].
- tdum_shp2_stat3_py [cytosol]: level 1 if S_42 = 1 or S_54 = 1; otherwise 0
   inputs: shp2 [cytosol] (activates), shp2_a [cytosol] (activates)
   Shp2 and shp2_a can each independently activate tdum_shp2_stat3_py [1].
- ip3 [cytosol]: level 1 if S_16 = 1; otherwise 0
   inputs: plcg [cytosol] (activates)
   PLCg activates IP3 [1].
- dum_il6rc_p_or_grb2_vav [cytosol]: level 1 if S_37 = 1 or S_1 = 1; otherwise 0
   inputs: il6rc_p [cytosol] (activates), grb2_sos [cytosol] (activates)
   Grb2_sos or il6rc_p can each activate grb2_sos [1].
- crp [cytosol]: level 1 if S_27 = 1 and S_13 = 1 and not (S_67 = 1); otherwise 0
   inputs: cfos [cytosol] (activates), nfkb [extracellular] (inhibits), stat3_ta [cytosol] (activates)
   link to IL-1: the transcriptional complex formation of cFOS:STAT3:HNF-1a (hepatocyte nuclear factor 1a) synergistically induces CRP gene expression in response to IL-(1+6) stimulation, whereas NF-?
- pi3k [cytosol]: level 1 if S_47 = 1 or S_83 = 1 and not (S_42 = 1); otherwise 0
   inputs: ras [cytosol] (activates), gab1_mem_p [cytosol] (activates), shp2_a [cytosol] (activates)
   Ras can activate PI3K. Alternately, Gab1_mem_p can activate PI3K when SHP2_a is inactive [1].
- dum_gab1_kin_or_jak1_gab1_mem_p [cytosol]: level 1 if S_82 = 1 or S_40 = 1; otherwise 0
   inputs: jak1 [cytosol] (activates), gab1_kin [extracellular] (activates)
   Gab1_kin or jak1 can each independently activate dum_gab1_kin_or_jak1_gab1_mem_p [1].
- mtorc2 [cytosol]: level 1 if S_12 = 1; otherwise 0
   inputs: mtor [extracellular] (activates)
   mTOR activates mtorc2 [1].
- stat1_py [cytosol]: level 1 if S_1 = 1 and S_82 = 1 and not (S_44 = 1 or S_42 = 1 or S_54 = 1); otherwise 0
   inputs: shp2 [cytosol] (inhibits), jak1 [cytosol] (activates), il6rc_p [cytosol] (activates), cyt_ptpe [extracellular] (inhibits), shp2_a [cytosol] (inhibits)
   IL6rc_p and Jak1 are both required to activate stat1_py. SHP2, SHP2_a, and cyt_ptpe are all inhibitors of stat1_py and are dominant over the activators [1].
- mtorc1 [cytosol]: level 1 if S_12 = 1; otherwise 0
   inputs: mtor [extracellular] (activates)
   mTOR activates mtorc1 [1].
- gp130s [cytosol]: level 1 if not (S_6 = 1 or S_43 = 1) or not (S_6 = 1 or S_43 = 1); otherwise 0
   inputs: camk24 [cytosol] (inhibits), mk2 [cytosol] (inhibits)
   MK2 and camk24 are both inhibitors of gp130s [1].
- gp80m_a [cytosol]: level 1 if S_4 = 1; otherwise 0
   inputs: il6 [extracellular] (activates)
   IL-6 is necessary to activate gp80m_a [1].
- anti_apoptotic [cytosol]: level 1 if S_13 = 1 and not (S_25 = 1 or S_41 = 1 or S_10 = 1); otherwise 0
   inputs: stat3_ta [cytosol] (activates), gsk3 [cytosol] (inhibits), bad [cytosol] (inhibits), casp9 [cytosol] (inhibits)
   STAT3_ta activates anti_apoptotic. Bad, Casp9, and gsk3 are all negative regulators of anti_apoptotic and are dominant over the activators [1].
- mek1 [cytosol]: level 1 if S_19 = 1; otherwise 0
   inputs: raf1 [cytosol] (activates)
   Raf1 is activates MEK1 [1].
- dum_gp80_a_il6rc [cytosol]: level 1 if S_70 = 1 or S_28 = 1; otherwise 0
   inputs: gp80s_a [cytosol] (activates), gp80m_a [cytosol] (activates)
   Gp80m_a or gp80s_a can each independently activate dum_gp80_a_il6rc [1].
- tdum_shp2_stat1_py [cytosol]: level 1 if S_54 = 1 or S_42 = 1; otherwise 0
   inputs: shp2 [cytosol] (activates), shp2_a [cytosol] (activates)
   Shp2 or shp2_a can each individually activate tdum_shp2_stat1_py [1].
- socs3 [cytosol]: level 1 if S_67 = 1 or S_81 = 1 or S_33 = 1 or S_13 = 1; otherwise 0
   inputs: erk12 [cytosol] (activates), p38 [cytosol] (activates), nfkb [extracellular] (activates), stat3_ta [cytosol] (activates)
   ERK12, NFKB, p38, and stat3_ta are all positive regulators of SOCS3 and each are efficient to activate SOCS3 [1].
- gab1_mem [cytosol]: level 1 if S_37 = 1 or S_33 = 1 and S_17 = 1; otherwise 0
   inputs: erk12 [cytosol] (activates), pip3 [cytosol] (activates), grb2_sos [cytosol] (activates)
   Gab1_mem can be activated by the joint activity of erk12 and pip3. Alternately, Gab1_mem can be activated by grb2_sos [1].
- p70s6k [cytosol]: level 1 if S_33 = 1 or S_68 = 1 or S_21 = 1; otherwise 0
   inputs: erk12 [cytosol] (activates), mtorc1 [cytosol] (activates), akt [cytosol] (activates)
   Akt, ERK12 and mtorc1 are all activators of p70s6k and are each sufficient for activation [1].
- rac1 [cytosol]: level 1 if S_8 = 1; otherwise 0
   inputs: vav [cytosol] (activates)
   Vav activates Rac1 [1].
- p38 [cytosol]: level 1 if S_3 = 1; otherwise 0
   inputs: mek6 [cytosol] (activates)
   MEK6 activates p38 [1].
- jak1 [cytosol]: level 1 if not (S_54 = 1 or S_42 = 1 or S_34 = 1 or S_76 = 1) or not (S_54 = 1 or S_42 = 1 or S_34 = 1 or S_76 = 1); otherwise 0
   inputs: shp2 [cytosol] (inhibits), shp2_a [cytosol] (inhibits), socs1 [cytosol] (inhibits), socs3 [cytosol] (inhibits)
   SH2, SH2_a, SOCS1 and SOCS3 are all negative regulators of JAK1 [1].
- gab1_mem_p [cytosol]: level 1 if S_78 = 1 and S_64 = 1; otherwise 0
   inputs: gab1_mem [cytosol] (activates), dum_gab1_kin_or_jak1_gab1_mem_p [cytosol] (activates)
   Gab1_mem_p is activated by the joint activity of gab1_mem and dum_gab1_kin_or_jak1_gab1_mem_p [1].
- tdum_socs3_shp2 [cytosol]: level 1 if S_76 = 1; otherwise 0
   inputs: socs3 [cytosol] (activates)
   SOCS3 activates tdum_socs3_shp2 [1].
- junb [cytosol]: level 1 if S_13 = 1; otherwise 0
   inputs: stat3_ta [cytosol] (activates)
   Stat3_ta is an activator of junb [1].

This is IL-6 Signalling (SBML model, repository sybila/biodivine-boolean-models).

Publication: PMID 21968890

The pro-inflammatory cytokines interleukin 1 (IL-1) and 6 (IL-6) are crucially involved in the regulation of a multitude of physiological processes, in particular coordinating the immune response upon bacterial infection and tissue injury. Both interleukins induce complex signalling cascades and trigger the production of mitogenic, pro-proliferative, anti-apoptotic, chemotactic, and pro-angiogenic factors thereby affecting the delicate balance between regenerationvs. invasive growth, tumourigenesis and metastasis. Moreover, several links to insulin resistance have been found within their associated signalling networks. Focusing on this from a systems biology perspective, we introduce comprehensive large-scale network models of IL-1 and IL-6 signalling which are based on a logical modelling approach and reflect the current biological knowledge. Theoretical network analysis enabled us to uncover general topological features and to make testable predictions on the stimulus-response behaviour of the networks. In this context, non-intuitive network-wide species dependencies as well as structures of regulatory feedback and feed-forward mechanisms could be characterised. By integrating high-throughput phosphoproteomic data from primary human hepatocytes we optimised the model structures to obtain models with high prediction accuracy for hepatocytes. Our model-based data analysis, for instance, suggested model modifications regarding (i) Akt contribution to IL-1-stimulated p38 MAPK activation and (ii) insignificant p38 MAPK activation in response to IL-6. In light of the presented results and in conjunction with the detailed model documentations, both models hold great potential for theoretical studies and practical applications. (part 3 of 3)